Proteomics analysis of exosomes from EBV-driven LCLs compared with exosomes from CD40L-stimulated B cells shows “immune system process” as the most represented pathway, and an enrichment in “integrin-mediated signaling” and “cell adhesion” terms
Sensing of latent EBV infection through exosomal transfer of 5′pppRNA. S. Rubina Baglio, et al. Proc Natl Acad Sci U S A. 2016 Feb 2;113(5):E587-E596. PMC4747727, SF3

Automatic matches of the figure's words to Homo sapiens gene names (unchecked): ATIC, DSP, BTLA, HLA-DRA, ANKH, TNIK, ACADM, PTPRA, IFITM2, LCK, HLA-A, SCIMP, SLC44A2, SPN, SRC, FCER2, CANX, FYN, HCK, PTAFR, NT5C, CYBB, KRT13, IGL, FAM234A, ITGAL, CD2, F2, CD9, FGR, OAS2, CD48, PTPRC, PLXNB2, LSR, FLOT2, KRT9, RPN2, SIRPA, MARCKS
